Myom3 (MGI:MGI:2685280)
Organism: Mus musculus
Type: Gene Ontology causal activity model

Annotated activities:
- Myom3 has identical protein binding; input Myom3 [physical interaction: PMID 18177667]
Other statements:
- Myom3 (located in M band (part of cell of skeletal muscle; part of soleus)) [direct assay: PMID 18177667]
- Myom3 (located in M band (part of skeletal muscle tissue)) [direct assay: PMID 22562206]
- Myom3 (located in M band) [direct assay: PMID 20215401]